Equation: 6-amino-6-deoxyfutalosine + H2O = dehypoxanthine futalosine + adenine
Participants:
- 6-amino-6-deoxyfutalosine [aminodeoxyfutalosinate]: CHEBI:64286; formula C19H18N5O6, charge -1; SMILES Nc1ncnc2c1ncn2[C@@H]1O[C@H](CCC(=O)c2cccc(C(=O)[O-])c2)[C@@H](O)[C@H]1O
- H2O [water]: CHEBI:15377; formula H2O, charge 0; SMILES O
- dehypoxanthine futalosine [dehypoxanthine futalosinate]: CHEBI:58864; formula C14H15O7, charge -1; SMILES O=C([O-])c1cccc(C(=O)CC[C@H]2OC(O)[C@H](O)[C@@H]2O)c1
- adenine: CHEBI:16708; formula C5H5N5, charge 0; SMILES Nc1ncnc2[nH]cnc12
Reaction SMILES (left to right): NC1=NC=NC2=C1/N=C\N2[C@@H]1O[C@H](CCC(=O)C2=CC=CC(C(=O)[O-])=C2)[C@@H](O)[C@H]1O.[H]O[H]>>O=C([O-])C1=CC(C(=O)CC[C@H]2OC(O)[C@H](O)[C@@H]2O)=CC=C1.NC1=C2N=CNC2=NC=N1
Status: approved, chemically balanced.

Enzymes curated in Swiss-Prot (3 proteins, 3 organisms):
- Campylobacter jejuni subsp. jejuni serotype O:2 (strain ATCC 700819 / NCTC 11168): pfs (Q0PC20; experimental; PMID:21489995)
- Helicobacter pylori (strain ATCC 700392 / 26695) (Campylobacter pylori): mtnN (O24915; experimental; PMID:21098241, PMID:24083939)
- Helicobacter pylori (strain J99 / ATCC 700824) (Campylobacter pylori J99): mtnN (Q9ZMY2; experimental; PMID:20954236, PMID:22891633)

Literature: PMID:18801996, PMID:21489995, PMID:21098241

Enzyme classification: EC 3.2.2.30, aminodeoxyfutalosine nucleosidase
Gene Ontology function: GO:0102246 6-amino-6-deoxyfutalosine hydrolase activity
Cross-references: MetaCyc RXN-12346; KEGG R10668
Rhea entry RHEA:33079.
